# Chikusetsusaponin Ib
KEGG compound C17545

[Properties]
* Formula: C47H74O18
* Exact mass: 926.4875
* Mol weight: 927.08

[Classification]
* Phytochemical compounds > Terpenoids > Triterpenoids (C30) > Oleananes
* Glycosides > O-glycosides > Saponins > Triterpenoid

[Cross-references]
* PubChem: 96023890
* NIKKAJI: J40.253B
